Prostaglandins (PGs) mediate cellular and humoral immune responses through specific receptors (PGRs)
Eicosanoid Signaling in Insect Immunology: New Genes and Unresolved Issues. Yonggyun Kim, et al. Genes (Basel). 2021 Feb;12(2):211. PMC7912528, F2

Prostaglandins (PGs) mediate cellular and humoral immune responses through specific receptors (PGRs). PGs are synthesized from arachidonic acid (AA), which is released from phospholipids by phospholipase A2 (PLA2) and is activated by immune challenge via cytokines or nitric oxide (NO). Oenocytoid cell lysis is mediated by PGR through a PKC pathway to activate a sodium-potassium-chloride cotransporter (NKCC), which generates an osmotic gradient that pulls water into the cell. Prophenoloxidae (PPO) is released from oenocytoid into hemolymph, where it is activated to phenoloxidase, which leads to melanin formation. In plasmatocyte, PGR activates cytoskeletal rearrangement via a small G protein Cdc42 and change cell volume via aquaporin (AQP) for hemocyte-spreading behavior. PGs also mediate antimicrobial peptide (AMP) synthesis via Toll/IMD immune signaling components.

Text mining of the figure suggests these Mus musculus genes: Rac1, Pgr, Tol1
